Organism: Homo sapiens
Source: DisGeNet, disease

Members (2):
1. ABCA1, APOA1

Category: Hypoalphalipoproteinemias